EC 2.8.1.9: molybdenum cofactor sulfurtransferase (BRENDA)
MetaCyc pathways: molybdenum cofactor sulfulylation (eukaryotes)
BRENDA pathways: molybdenum cofactor biosynthesis

Protein in Arabidopsis thaliana: ABA3 (Q9C5X8) [Bittner 2001, Heidenreich 2005, Wollers 2008, Lehrke 2012, Al-Shafeay 2018, Watanabe 2018]; studied in [Li 2013, Yue 2011, Lu 2013]
Natural substrates and products in Arabidopsis thaliana: MoO2(OH)Dtpp-mP + L-cysteine + 2 H+ -> MoOS(OH)Dtpp-mP + L-alanine + H2O [Bittner 2001, Heidenreich 2005, Wollers 2008]; molybdenum cofactor + L-cysteine + H+ -> thio-molybdenum cofactor + L-alanine + H2O (the enzyme consists of an N-terminal NifS-like domain that exhibits L-cysteine desulfurase activity and a C-terminal domain that binds sulfurated molybdenum cofactor) [Lehrke 2012]; molybdenum cofactor + L-cysteine + H+ -> thio-molybdenum cofactor + L-alanine + H2O [Yue 2011]
Substrates and products in Arabidopsis thaliana: L-cysteine -> L-alanine + H2S (product: in presence of DTT as reducing agent, activity of the the cysteine desulfurase domain) [Heidenreich 2005]; L-cysteine methyl ester -> L-alanine methyl ester + H2S (product: in presence of DTT as reducing agent, activity of the the cysteine desulfurase domain) [Heidenreich 2005]; L-selenocysteine -> L-alanine + H2Se (product: in presence of DTT as reducing agent, activity of the the cysteine desulfurase domain) [Heidenreich 2005]; no detectable activity for L-cysteine ethylester, glutathione, beta-mercaptopyruvate, L-cysteamine, and L-cystine [Heidenreich 2005]
Cofactors in Arabidopsis thaliana: pyridoxal 5'-phosphate [Bittner 2001, Heidenreich 2005, Wollers 2008]
Inhibitors (-) in Arabidopsis thaliana: N-ethylmaleimide (4fold excess, 71% inhibition) [Bittner 2001]; N-ethylmaleimide (less than 80% activity at 1 mM, 30% activity at 1.5 mM, complete inhibition at 2 mM) [Lehrke 2012]
KM in Arabidopsis thaliana: 0.05 mM for L-cysteine (for the L-cysteine desulfurase domain, 2 mM DTT, pH 9.3, 37°C) [Heidenreich 2005]; 0.2 mM for L-selenocysteine (for the L-cysteine desulfurase domain, 2 mM DTT, pH 9.3, 37°C) [Heidenreich 2005]
kcat in Arabidopsis thaliana: 0.03 s-1 for L-cysteine (for the L-cysteine desulfurase domain, 2 mM DTT, pH 9.3, 37°C) [Heidenreich 2005]; 0.357 s-1 for L-selenocysteine (for the L-cysteine desulfurase domain, 2 mM DTT, pH 9.3, 37°C) [Heidenreich 2005]
Function in Arabidopsis thaliana: metabolism (molybdenum cofactor biosynthesis) [Bittner 2001, Heidenreich 2005, Wollers 2008]; physiological function (the enzyme is involved in aldehyde oxidase activity in Arabidopsis, which indirectly regulates absisic acid biosynthesis and increases stress tolerance. Overexpression of the enzyme prevents water loss and modulates stomatal closure, enhances expression of stress-upregulated genes and promotes absisic acid accumulation to drought stress. Enzyme overexpression also enhances biomass accumulation and produces higher yield in the field) [Li 2013]; metabolism (molybdenum-cofactor sulfurase is a key regulator of abscisic acid biosynthesis) [Yue 2011]; physiological function (enzyme overexpression in transgenic tobacco can enhance drought tolerance. Enzyme overexpressing tobacco seedlings show lower transpirational water loss than that of nontransgenic seedlings in the same period under normal conditions. Transgenic plants show less wilting, maintain higher water content and better cellular membrane integrity, accumulate higher quantities of abscisic acid and proline, and exhibit higher activities of antioxidant enzymes, i.e., superoxide dismutase, catalase, peroxidase and ascorbate peroxidase, as compared with control plants) [Yue 2011]; physiological function (overexpression of Arabidopsis molybdenum cofactor sulfurase gene LOS5 in maize markedly enhances the expression and activity of aldehyde oxidase, leading to absisic acid accumulation and increased drought tolerance by decreasing stomatal aperture to reduce water loss. LOS5 overexpression enhances abiotic stress-related genes) [Lu 2013]; physiological function (overexpression in Sesamum indicum. Under severe drought conditions, transgenic plants show less reduction in height compared to azygous non-transgenic plants. Increase in total extractable soluble proteins, elevation in proline accumulation, and a reduction in MDA levels are recorded in transgenic lines. Under non-stressed conditions, ascorbate peroxidase, catalase, peroxidase and superoxide dismutase activity levels increase by 25%, 23%, 210% and 75%, respectively, compared to azygous non-transgenic plants) [Al-Shafeay 2018]; physiological function (endogenous levels of anthocyanins are significantly lower in the ABA3 mutant than in the wild type or an xanthoxin dehydrogenase ABA2 mutant under oxidative stress. Mutants defective in the aldehyde oxidase and xanthine dehydrogenase holoenzymes accumulate significantly higher levels of anthocyanins when compared with the ABA3 mutant under the same conditions) [Watanabe 2018]
Expression in Arabidopsis thaliana: up-regulated (enzyme expression is up-regulated by drought stress) [Li 2013]; up-regulated (ABA3 mRNA levels rapidly increase within 3 h of treatment with polyethylene glycol and are sustained for 24 h) [Watanabe 2018]
Source tissue in Arabidopsis thaliana: leaf (highest levels in leaves and roots) [Bittner 2001]; root (highest levels in leaves and roots) [Bittner 2001]
Variants in Arabidopsis thaliana: C430A (ABA3-NifS, reduced activity to 14% for L-cysteine and 20% for L-selenocysteine) [Heidenreich 2005]; K271S (ABA3-NifS, inactive, unable to bind pyridoxal 5'-phosphate) [Heidenreich 2005]; R723K (C-terminal domain of ABA3, reduced molybdenum cofactor binding) [Wollers 2008]; C101/C430A (inactive) [Lehrke 2012]; C151/C430A (inactive) [Lehrke 2012]; C206S (the mutants activity is reduced to 18%) [Lehrke 2012]; C206S/C430A (inactive) [Lehrke 2012]; C250/C430A (inactive) [Lehrke 2012]; C377/C430A (inactive) [Lehrke 2012]; C428/435A (the mutant shows wild type sensitivity towards N-ethylmaleimide) [Lehrke 2012]; C435A (the mutant is less sensitive towards N-ethylmaleimide compared to the wild type enzyme) [Lehrke 2012]; C456/C430A (inactive) [Lehrke 2012]
Molecular weight in Arabidopsis thaliana: 92600 Da (calculated from sequence) [Bittner 2001]
Cloning in Arabidopsis thaliana: in vector pQE80 [Bittner 2001, Heidenreich 2005]; expressed in Escherichia coli DL41 cells [Lehrke 2012]; expressed in Glycine max leaves [Li 2013]; expressed in Nicotiana tabacum leaves using Agrobacterium-mediated transformation [Yue 2011]; expressed in Zea mays leaves [Lu 2013]
Purification in Arabidopsis thaliana: nickel-nitrilotriacetic acid superflow matrix, UNO Q-1 column, Superose 12 size exclusion column [Bittner 2001, Heidenreich 2005]; Ni-NTA column chromatography [Lehrke 2012]
Application in Arabidopsis thaliana: agriculture (overexpression in Sesamum indicum. Under severe drought conditions, transgenic plants show less reduction in height compared to azygous non-transgenic plants. Increase in total extractable soluble proteins, elevation in proline accumulation, and a reduction in MDA levels are recorded in transgenic lines. Under non-stressed conditions, ascorbate peroxidase, catalase, peroxidase and superoxide dismutase activity levels increase by 25%, 23%, 210% and 75%, respectively, compared to azygous non-transgenic plants) [Al-Shafeay 2018]
Names used in Arabidopsis thaliana: ABA3 [Bittner 2001, Heidenreich 2005, Wollers 2008, Lehrke 2012, Al-Shafeay 2018, Watanabe 2018]; molybdenum cofactor sulfurase [Bittner 2001, Heidenreich 2005, Wollers 2008, Lehrke 2012, Watanabe 2018]; cysteine desulfurase [Lehrke 2012]; LOS5/ABA3 [Li 2013, Yue 2011]; molybdenum cofactor sulphurase [Li 2013]; LOS5 [Yue 2011, Lu 2013, Al-Shafeay 2018]; molybdenum-cofactor sulfurase [Yue 2011]

Protein in Ammopiptanthus nanus: A0A0B5A169 [Yu 2015]
Natural substrates and products in Ammopiptanthus nanus: molybdenum cofactor + L-cysteine + reduced acceptor + 2 H+ -> thio-molybdenum cofactor + L-alanine + H2O + oxidized acceptor [Yu 2015]
Function in Ammopiptanthus nanus: physiological function (the enzyme enhances the tolerance to high salt, cold, osmotic stresses, and abscisic acid induction) [Yu 2015]
Expression in Ammopiptanthus nanus: down-regulated (the enzyme expression is inhibited by cold stress (4°C and -12°C)) [Yu 2015]; up-regulated (the enzyme expression is induced by heat (45°C), dehydration, high salt stresses (200 mM NaCl), and abscisic acid (0.008 mM) induction) [Yu 2015]
Localisation in Ammopiptanthus nanus: cytoplasm [Yu 2015]
Source tissue in Ammopiptanthus nanus: leaf [Yu 2015]
Subunits in Ammopiptanthus nanus: x * 84850, calculated from amino acid sequence [Yu 2015]
Molecular weight in Ammopiptanthus nanus: 84850 Da [Yu 2015]
Cloning in Ammopiptanthus nanus: expressed in Nicotiana benthamiana and Arabidopsis thaliana [Yu 2015]
Names used in Ammopiptanthus nanus: MCSU [Yu 2015]; molybdenum cofactor sulfurase [Yu 2015]

References:
[Bittner 2001] Bittner, F.; Oreb, M.; Mendel, R.R. ABA3 is a molybdenum cofactor sulfurase required for activation of aldehyde oxidase and xanthine dehydrogenase in Arabidopsis thaliana (2001), J. Biol. Chem., 276, 40381-40384.
[Heidenreich 2005] Heidenreich, T.; Wollers, S.; Mendel, R.R.; Bittner, F. Characterization of the NifS-like domain of ABA3 from Arabidopsis thaliana provides insight into the mechanism of molybdenum cofactor sulfuration (2005), J. Biol. Chem., 280, 4213-4218.
[Wollers 2008] Wollers, S.; Heidenreich, T.; Zarepour, M.; Zachmann, D.; Kraft, C.; Zhao, Y.; Mendel, R.R.; Bittner, F. Binding of sulfurated molybdenum cofactor to the C-terminal domain of ABA3 from Arabidopsis thaliana provides insight into the mechanism of molybdenum cofactor sulfuration (2008), J. Biol. Chem., 283, 9642-9650.
[Lehrke 2012] Lehrke, M.; Rump, S.; Heidenreich, T.; Wissing, J.; Mendel, R.R.; Bittner, F. Identification of persulfide-binding and disulfide-forming cysteine residues in the NifS-like domain of the molybdenum cofactor sulfurase ABA3 by cysteine-scanning mutagenesis (2012), Biochem. J., 441, 823-832.
[Li 2013] Li, Y.; Zhang, J.; Zhang, J.; Hao, L.; Hua, J.; Duan, L.; Zhang, M.; Li, Z. Expression of an Arabidopsis molybdenum cofactor sulphurase gene in soybean enhances drought tolerance and increases yield under field conditions (2013), Plant Biotechnol. J., 11, 747-758.
[Yue 2011] Yue, Y.; Zhang, M.; Zhang, J.; Duan, L.; Li, Z. Arabidopsis LOS5/ABA3 overexpression in transgenic tobacco (Nicotiana tabacum cv. Xanthi-nc) results in enhanced drought tolerance (2011), Plant Sci., 181, 405-411.
[Lu 2013] Lu, Y.; Li, Y.; Zhang, J.; Xiao, Y.; Yue, Y.; Duan, L.; Zhang, M.; Li, Z. Overexpression of Arabidopsis molybdenum cofactor sulfurase gene confers drought tolerance in maize (Zea mays L.) (2013), PLoS ONE, 8, e52126.
[Yu 2015] Yu, H.Q.; Zhang, Y.Y.; Yong, T.M.; Liu, Y.P.; Zhou, S.F.; Fu, F.L.; Li, W.C. Cloning and functional validation of molybdenum cofactor sulfurase gene from Ammopiptanthus nanus (2015), Plant Cell Rep., 34, 1165-1176.
[Al-Shafeay 2018] Al-Shafeay, A.; Ibrahim, A.; Nesiem, M.; Tawfik, M. Dehydration stress tolerance in sesame plants (Sesamum indicum L.) over expressing the Arabidopsis thaliana molybdenum cofactor sulfurase LOS5/aba3 gene under greenhouse conditions (2018), Biosci. Res., 15, 3131-3143 .
[Watanabe 2018] Watanabe, S.; Sato, M.; Sawada, Y.; Tanaka, M.; Matsui, A.; Kanno, Y.; Hirai, M.Y.; Seki, M.; Sakamoto, A.; Seo, M. Arabidopsis molybdenum cofactor sulfurase ABA3 contributes to anthocyanin accumulation and oxidative stress tolerance in ABA-dependent and independent ways (2018), Sci. Rep., 8, 16592 .